general secretion pathway protein G
KEGG ortholog K02456
Symbol: gspG

Pathways
  Bacterial secretion system (map03070)
  Biofilm formation - Vibrio cholerae (map05111)

Functional classification
  KEGG Orthology (KO) > Brite Hierarchies > Protein families: signaling and cellular processes > Secretion system
  Secretion system > Type II secretion system > General secretion pathway protein

Genes in model organisms
  Escherichia coli K-12 MG1655: gspG
  Pseudomonas aeruginosa PAO1: PA0681, PA2674, PA2675, xcpT

Cross-references
  COG: COG2165
  TC: 3.A.15

References
  Reeves PJ et al. Molecular cloning and characterization of 13 out genes from Erwinia carotovora subspecies carotovora: genes encoding members of a general secretion pathway (GSP) widespread in gram-negative bacteria. Mol Microbiol 8:443-56 (1993) PMID:8326859
